Relations of Homo sapiens PLXDC2 in Comparative Toxicogenomics Database, through Pathway Commons
Pathway Commons computed the links between genes from records about chemicals. Many just mean that two genes share a chemical or a treatment in the cited papers.

PLXDC2 has its expression controlled by NOG [PMID 27188386].
PLXDC2 is affected by 17beta-estradiol [PMID 21185374]; Aflatoxin B2 alpha [PMID 30157460]; Arsenic [PMID 32525701]; Dasatinib [PMID 20579391]; Lactic Acid [PMID 30851411]; Resveratrol [PMID 19371625, 25311616]; S-(1,2-dichlorovinyl)-L-cysteine [PMID 35811015]; aflatoxin B1 [PMID 27153756]; aristolochic acid A [PMID 33212167]; arsenite(3-) [PMID 23974009]; azoxystrobin [PMID 33512557]; benzo[a]pyrene [PMID 20064835]; bisphenol A [PMID 19371625, 30951980, 31601247]; cadmium atom [PMID 35301059]; calcitriol [PMID 26485663]; cyclosporin A [PMID 20106945, 27989131]; dexamethasone [PMID 25047013]; diethylstilbestrol [PMID 19371625]; dorsomorphin [PMID 27188386]; doxorubicin [PMID 29803840]; fonofos [PMID 22847954]; lead(0) [PMID 28903495]; lipopolysaccharide [PMID 35811015]; mifepristone [PMID 17584828]; paracetamol [PMID 26690555].
PLXDC2 is affected by parathion [PMID 22847954]; phenobarbital [PMID 19159669]; picoxystrobin [PMID 33512557]; ribonucleotide; rotenone [PMID 33512557]; silicon dioxide [PMID 23806026]; sulforaphane [PMID 26833863]; terbufos [PMID 22847954]; trichostatin A [PMID 24935251, 26272509, 27188386]; valproic acid [PMID 26272509, 27188386, 28001369, 29154799]; zearalenone [PMID 19371625].